Kinetic measurements of one enzymatic reaction
Bifidobacterium bifidum: endo-alpha-N-acetylgalactosaminidase (EC 3.2.1.97), nagBb (G5ELM1). Source: α-N-acetylgalactosaminidase from infant-associated bifidobacteria belonging to novel glycoside hydrolase family 129 is implicated in alternative mucin degradation pathway (PMID 22090027).
  forward direction
  values for wildtype C-terminal His6-tagged, 37.0 °C: kcat/Km(GalNAc-alpha1->3Gal-beta1->4Glc) 30 M^-1 s^-1

Reaction: H2O + GalNAc-alpha1->3Gal-beta1->4Glc <-> Lactose + N-Acetylgalactosamine (SABIO-RK)